Pathway figure: Summary of the major global regulatory responses of S
Paper: Global Gene-expression Analysis of the Response of Salmonella Enteritidis to Egg White Exposure Reveals Multiple Egg White-imposed Stress Responses. Florence Baron, et al. Front Microbiol. 2017;8:829. PMC5428311, F3
Possible Homo sapiens genes, matched automatically to the figure's text: SPI1, EDA, PTS

Caption: Summary of the major global regulatory responses of S. Enteritidis to bacteriocidal egg white exposure. Each regulon is represented by black elipses and lighting symbols represent the stimuli that activate regulator responses: pink for antimicrobial molecules, orange for alkaline stress, yellow for thermal stress and blue for low iron conditions. Up-regulated, down-regulated and non-regulated genes are represented in red, green or black, respectively. Genes with a ≥fourfold change in expression are in bold. Genes underlined are identified as up or down regulated by alkaline pH (Maurer et al., ). Red arrows and green broken lines indicate, respectively, activation (red) and repression (green) by corresponding regulators: the origin of the arrows indicates the regulator involved. In each regulon, genes are grouped in boxes depending of the metabolic pathway to which they belong: iron metabolism (turquoise), oxidative stress (fuchsia), energy (dark blue), carbon and amino-acid metabolism (purple), motility (gray) and membrane integrity (orange). Genes previously reported to be regulated by the corresponding regulators are indicated by uppercase letters with the following designations: Brissette et al., [b1]; Stojiljkovic et al., [s1]; Crawford and Goldberg, [c3]; Danese and Silhavy, [d2]; Vassinova and Kozyrev, [v2]; Prüß et al., [p1]; D'Autréaux et al., [a]; De Wulf et al., [d]; Kehres et al., [k]; Oshima et al., [o]; McHugh et al., [m1]; Prüß et al., [p2]; Humphreys et al., [h]; Batchelor et al., [b2]; Jubelin et al., [j1]; Massé et al., [m]; Stafford et al., [s]; Vianney, [v3]; Zhao et al., [z1]; Zhang et al., [z2]; Dorel et al., [d1]; Jovanovic et al., [j]; Nonaka et al., [n]; Wade et al., [w2]; Yoshida et al., [y]; Zahrl et al., [z]; Chen et al., [c1]; Bury-Moné et al., [b]; Price and Raivio, [p]; Perkins et al., [p3]; De la Cruz and Calva, [c]; Hu et al., [h1]; Kumar and Shimizu, [k3]; Weatherspoon-Griffin et al., [w]; Troxell et al., [t]; Teixidó et al., [x]; Lin et al., [l]; Kim and Kwon, [k1]; Kim and Kwon, [k2]; Samanta et al., [s2]; Raivio et al., [v]; Wright et al., [w1]; Calderón et al., [c2]; Fitzgerald et al., [f]; Quinn et al., [q]; Raivio, [v1].
